IFN-λ3 rescued the RIG-I signaling pathway
Comprehensive Proteomics Identification of IFN-λ3-regulated Antiviral Proteins in HBV-transfected Cells. Jiradej Makjaroen, et al. Mol Cell Proteomics. 2018 Nov;17(11):2197-2215. PMC6210224, F11

IFN-λ3 rescued the RIG-I signaling pathway. IFN-λ3 up-regulated the expression of RIG-I and IFIT3, which have been reported to be suppressed by HBV. IFN-λ3 also elevated the expression of OASL and TRIM25. These proteins promote type I and type III IFN production. These IFNs, in turn, activate the JAK-STAT pathway and induce the expression of ISGs. It is likely, then, that IFN-λ3 provides positive feedback to amplify ISG expression to control HBV replication. Proteins in red text represent up-regulated proteins, whereas the blue text represents the up-regulated transcripts.

Automatic matches of the figure's words to Homo sapiens gene names (unchecked): STAT1, STAT2, TRIM25, OASL, IFIT3, MAVS, IRF3, IRF7, IFNL3, RIGI, IFNL1
